L-arginine:NAD+ oxidoreductase (deaminating)
KEGG reaction R11031

## Equation
5-Guanidino-2-oxopentanoate + NADH + H+ + Ammonia <=> L-Arginine + NAD+ + H2O

## Compounds
H2O (C00001, H2O)
NAD+ (C00003, C21H28N7O14P2)
NADH (C00004, C21H29N7O14P2)
Ammonia (C00014, NH3)
L-Arginine (C00062, C6H14N4O2)
H+ (C00080, H)
5-Guanidino-2-oxopentanoate (C03771, C6H11N3O3)

## Substrate-product pairs
NAD+ / NADH (RC00001)
L-Arginine / 5-Guanidino-2-oxopentanoate (RC00006)

## Pathways
D-Amino acid metabolism (map00470)
Metabolic pathways (map01100)

## Modules
D-Arginine racemization, D-arginine => L-arginine (M00947)

## Enzymes
L-arginine dehydrogenase (EC 1.4.1.25)

## Orthologs
L-arginine dehydrogenase (dauB, K19744)

## Comment
L-arginine dehydrogenase

## Cross-references
RHEA: 47635
